DNA polymerase delta complex
Organism: Rattus norvegicus
Complex Portal accession: CPX-2099
Also called: Delta DNA polymerase complex; Pol delta
Assembly: Heterotetramer

Believed to be the major polymerase for the elongation of both leading and lagging strands of chromosomal DNA in eukaryotic cells. Required for Okazaki fragment maturation together with Fen1 and proliferating cell nuclear antigen (PCNA). The 3'-5'-exonuclease activity of DNA polymerase delta is important for this process. Also involved in telomerase-mediated telomere addition and participates in several DNA repair pathways

Gene Ontology: double-stranded DNA binding (GO:0003690); delta DNA polymerase complex (GO:0043625); DNA-directed DNA polymerase activity (GO:0003887); DNA-dependent DNA replication (GO:0006261)

Components:
tetra-mu3-sulfido-tetrairon (CHEBI:49883), 1 copy
Pold1 (DNA polymerase delta catalytic subunit, UniProt O54747), 1 copy
Pold3 (UniProt Q4V7D0), 1 copy
Pold2 (DNA polymerase delta subunit 2, UniProt Q6AXY4), 1 copy
Pold4 (UniProt Q6P6U6), 1 copy

EC: 2.7.7.7
Rhea reactions: RHEA:22508
Evidence: biological system reconstruction evidence based on orthology evidence used in manual assertion (ECO:0005544)